Camalexin biosynthesis pathway and regulatory gene expressed by MAPK cascade designed using cell designer tool
Molecular modeling, docking and protein-protein interaction analysis of MAPK signalling cascade involved in Camalexin biosynthesis in Brassica rapa. Manu Gaur, et al. Bioinformation. 2018;14(4):145-152. PMC6016760, F4

Possible Homo sapiens genes, matched automatically to the figure's text: MAPK14, MAPK1, MAPK10, MAPK9, MAP2K4, MAPK13, MAPK8, MAPK12, MAPK11, MAPK3
